MNXR185038: reaction in the MetaNetX namespace

Reaction: tRNA-uridine35 = tRNA-pseudouridine35
Mass and charge balanced.
Compounds:
- tRNA-uridine35 (MNXM1100992; seedM:cpd36244), C9H10N2O12P2*2, charge -2, SMILES [*]OP(=O)([O-])OC[C@H]1O[C@@H](N2C=CC(=O)NC2=O)[C@H](O)[C@@H]1OP(=O)([O-])O[*]
- tRNA-pseudouridine35 (MNXM1101136; seedM:cpd37016), C9H10N2O12P2*2, charge -2, SMILES [*]OP(=O)([O-])OC[C@H]1O[C@@H](C2C=NC(=O)NC2=O)[C@H](O)[C@@H]1OP(=O)([O-])O[*]

The same reaction in each source database:
- ModelSEED rxn43241: tRNA-uridine35 = tRNA-pseudouridine35
